pentagalloylglucose biosynthesis (MetaCyc pathway)

11 reactions in ModelSEED biochemistry, ordered through shared intermediates.

1. UDP-glucose + Gallate <=> UDP + beta-Glucogallin
  UDPglucose:gallate beta-D-glucosyltransferase, rxn02361; EC 2.4.1.136; dG'0 2.6 +/- 0.7 kcal/mol (eQuilibrator)
2. 2 beta-Glucogallin <=> D-Glucose + 1-O,6-O-Digalloyl-beta-D-glucose
  1-O-galloyl-beta-D-glucose:1-O-galloyl-beta-D-glucose O-galloyltransferase, rxn00039; EC 2.3.1.90; dG'0 -1.7 +/- 0.4 kcal/mol (eQuilibrator)
3. beta-Glucogallin + 1-O,6-O-Digalloyl-beta-D-glucose <=> beta-D-Glucose + 1-O,2-O,6-O-Trigalloyl-beta-D-glucose
  RXN-8716.c, rxn25101; EC 2.3.1.-; dG'0 -0.0 +/- 0.0 kcal/mol (eQuilibrator)
4. beta-Glucogallin + 1-O,2-O,6-O-Trigalloyl-beta-D-glucose <=> beta-D-Glucose + 1,2,3,6-Tetrakis-O-galloyl-beta-D-glucose
  RXN-8717.c, rxn25102; EC 2.3.1.-; dG'0 -0.0 +/- 0.0 kcal/mol (eQuilibrator)
5. beta-Glucogallin + 1,2,3,6-Tetrakis-O-galloyl-beta-D-glucose => D-Glucose + H+ + Pentagalloyl-beta-D-glucose
  1-O-Galloyl-beta-D-glucose:1,2,3,6-tetrakis-O-galloyl-beta-D-glucose 4-O-galloyltransferase, rxn03101; EC 2.3.1.143
6. beta-Glucogallin + 1-O,2-O,6-O-Trigalloyl-beta-D-glucose <=> D-Glucose + 1,2,3,6-Tetrakis-O-galloyl-beta-D-glucose
  unnamed reaction, rxn47598; dG'0 -0.2 +/- 0.3 kcal/mol (eQuilibrator)
7. beta-Glucogallin + 1,2,3,6-Tetrakis-O-galloyl-beta-D-glucose => H+ + beta-D-Glucose + Pentagalloyl-beta-D-glucose
  1-O-Galloyl-beta-D-glucose:1,2,3,6-tetrakis-O-galloyl-beta-D-glucose 4-O-galloyltransferase, rxn15471; EC 2.3.1.143
8. 2 beta-Glucogallin <=> beta-D-Glucose + 1-O,6-O-Digalloyl-beta-D-glucose
  1-O-galloyl-beta-D-glucose:1-O-galloyl-beta-D-glucose O-galloyltransferase, rxn15012; EC 2.3.1.90; dG'0 -1.5 +/- 0.2 kcal/mol (eQuilibrator)
9. 2 1-O,6-O-Digalloyl-beta-D-glucose <=> 1-O,2-O,6-O-Trigalloyl-beta-D-glucose + 6-O-galloylglucose
  RXN-8718.c, rxn25103; EC 2.3.1.-; dG'0 -0.0 +/- 0.0 kcal/mol (eQuilibrator)
10. beta-Glucogallin + 1-O,6-O-Digalloyl-beta-D-glucose <=> D-Glucose + 1-O,2-O,6-O-Trigalloyl-beta-D-glucose
  unnamed reaction, rxn48435; dG'0 -0.2 +/- 0.3 kcal/mol (eQuilibrator)
11. Gallate + UDP-GLUCOSE <=> UDP + beta-Glucogallin
  UDPglucose:vanillate 1-O-glucosyltransferase, rxn19756; EC 2.4.1.136; dG'0 2.0 +/- 0.6 kcal/mol (eQuilibrator)

Classes: Hydrolyzable Tannin Biosynthesis; Phenylpropanoid Derivative Biosynthesis; Secondary Metabolite Biosynthesis

Contained in: superpathway of hydrolyzable tannin biosynthesis